# HcpR regulon

Organism: Thermotogales bacterium TBF 19.5.1
Source: RegPrecise 3
Regulator type: Transcription factor
Regulation mode: activator
Size: 3 genes in 2 operons
Method: comparative genomics reconstruction; positions are relative to the first gene's start codon

Regulated operons:
- hcpR. Site: TCGGTAACATATGTTACGGA at -28 (score 6.6). Genes: hcpR (Kole_1156): Transcriptional regulator HcpR, Crp/Fnr family.
- ytfE-hcp. Site: TCCGTAACATATGTTACCGA at -86 (score 6.6). Genes: ytfE (Kole_1155): Regulator of cell morphogenesis and NO signaling; hcp (Kole_1154): Hydroxylamine reductase (EC 1.7.-.-).

Biological process: Nitrosative stress response
Effector: Nitric oxide
Regulator family: CRP
Regulator locus tag: Kole_1156
Regulog: HcpR - Thermotogales
